Organism: Homo sapiens

Components:
RAD21 (Double-strand-break repair protein rad21 homolog, UniProt O60216)
SMC1B (Structural maintenance of chromosomes protein 1B, UniProt Q8NDV3)
STAG3 (Cohesin subunit SA-3, UniProt Q9UJ98)
SMC3 (Structural maintenance of chromosomes protein 3, UniProt Q9UQE7)

Evidence: biological system reconstruction evidence based on paralogy evidence used in manual assertion (ECO:0005546)
References: PMID 30479058, PMID 32409525, PMID 24797474

Complex: Nuclear meiotic cohesin complex, RAD21 variant
Complex Portal accession: CPX-6082
Also called: Cohesin complex

Required for sister chromatid cohesion during meiotic cell division, which enables cells to attach sister kinetochores to microtubules with opposing polarity (bi-orientation) and subsequently resists the tendency of these microtubules to pull chromatids toward opposite spindle poles. STAG3 is only expressed in germ cells and certain cancer types.

Properties: Before the commencement of replication, the cohesin complex is loaded onto DNA. The arms of the SMC1/3 molecules embrace the DNA, thereby forming a ring of approx. 40 nm diameter. The homologous ATPases SMC1 and SMC3 heterodimerize through their hinge domains with their head domains locked together by RAD21. Cohesion might be generated as the replication fork passes through the ring, entrapping both sister chromatids inside. At the metaphase to anaphase transition, RAD21 is cleaved by separase, thereby opening the lock of the SMC1/3 head domains. The ring opens and sister chromatids can be pulled to opposite spindle poles. RAD21 is required to efficiently recruit meiotic axis proteins and evenly distribute these along the meiotic chromosomes. STAGs bind RAD21 and provide docking sites for other regulators.

Gene Ontology: chromatin binding (GO:0003682); establishment of meiotic sister chromatid cohesion (GO:0034089); meiotic cohesin complex (GO:0030893); nucleus (GO:0005634)